MNXR163958: reaction in the MetaNetX namespace

Reaction: a reduced flavin + O2 + (+)-7-epi-12-hydroxyjasmonoyl-L-phenylalanine = an oxidized flavin + (+)-7-epi-12-oxojasmonoyl-L-phenylalanine + 2 H2O
Not balanced or not checked.

The same reaction in each source database:
- MetaCyc RXN-18485: (+)-7-epi-12-hydroxyjasmonoyl-L-phenylalanine + a reduced [NADPH-hemoprotein reductase] + dioxygen => (+)-7-epi-12-oxojasmonoyl-L-phenylalanine + an oxidized [NADPH-hemoprotein reductase] + 2 H2O
